Tumor-Specificity Growth Factor Combined with Tumor Markers in Nuclear Medicine Imaging to Identify Prostate Cancer Osteonosus
Tumor-Specificity Growth Factor Combined with Tumor Markers in Nuclear Medicine Imaging to Identify Prostate Cancer Osteonosus. Xuemin Zhang, et al. J Healthc Eng. 2021;2021:7380120. PMC8683177, F1

The TREM1 pathway diagram of TSGF (source: http://baike.baidu.com).

Candidate Homo sapiens genes, from OCR of the figure and alias matching: LTA, TRAF6, MYD88, MKKS, GRB2, ELK1, SYK, PDK1, CBL, CD2, BAX, BAD, BID
